Reaction catalysed:
- Cleavage of Pro-|-Phe and Ala-|-Ala bonds
Cofactors recorded on its proteins: Zn(2+) (1)

Swiss-Prot proteins (1 in 1 organisms):
- Saccharomyces cerevisiae (strain ATCC 204508 / S288c) (Baker's yeast): PRD1 (P25375)

This is EC 3.4.24.37, saccharolysin.
Other names: oligopeptidase yscD; proteinase yscD; yeast cysteine proteinase D
Class: Hydrolases (EC 3.-.-.-) > Acting on peptide bonds (peptidases) (EC 3.4.-.-) > Metalloendopeptidases (EC 3.4.24.-)
Comments:
- Belongs to peptidase family M3.
- Formerly EC 3.4.22.22.
